Pyruvate kinase (gene (GENBANK) PYRUVATE KINASE RELATED PROTEIN, UniProt P32044, HMDBP13074); also called PK

Organism: Thermoplasma acidophilum DSM 1728
EC: 2.7.1.40
Domains: PK (PF00224), PK_C (PF02887)

Pathways:
Biosynthesis of amino acids (map01230); Biosynthesis of cofactors (map01240); Biosynthesis of secondary metabolites (map01110); Carbon metabolism (map01200); glycolysis; Glycolysis / Gluconeogenesis (map00010); Microbial metabolism in diverse environments (map01120); Purine metabolism (map00230); Pyruvate metabolism (map00620)

Gene Ontology:
Molecular function: pyruvate kinase activity; kinase activity; potassium ion binding; ATP binding; magnesium ion binding

References:
PMID 11029001, PMID 1426985